# yfiSR

Organism: Bacillus subtilis 168
Source: DBTBS 4.1

Genes
Genes Synonyms Direction Genome position Function COG ID
yfiS
- 912547..913800 COG2814G
yfiR
- 911964..912581 COG1309K

Operon evidence: Northern blotting
Reference: BSORF, Genbank D85082
Comments: Northern blotting results in BSORF suggest the existence of an internal promoter upstream of yfiR.

Promoters

No Data

Terminator

Terminator sequence Absolute position Position from stop codon Free energy [kcal/mol] Downstream of
GAAACGCGGCAGGAGCCCTCCTGCCGCTTGTTTTTCACCCTG
     >>>>>>>>>    <<<<<<<<<
911936..911957
7..28
-20.0
yfiR
